EC 3.4.21.B6: prostasin (BRENDA) (part 2 of 3)
Reaction: endoprotease activity. Trypsin-like enzymatic activity

KM:
- 0.0335 mM for acetyl-KHYR-7-amido-4-methylcoumarin (pH 9, 23°C, variant 801 expressed in Sf21 cells, glycosylated); Homo sapiens [Rickert 2008]
- 0.0343 mM for acetyl-KHYR-7-amido-4-methylcoumarin (pH 9, 23°C, variant 28 expressed in Escherichia coli, not glycosylated); Homo sapiens [Rickert 2008]
- 0.0388 mM for acetyl-KHYR-7-amido-4-methylcoumarin (pH 9, 23°C, variant 26 expressed in Escherichia coli, not glycosylated); Homo sapiens [Rickert 2008]
- 0.04 mM for acetyl-KHYR-7-amido-4-methylcoumarin (pH 9, 23°C, variant 40 expressed in Sf21 cells, not glycosylated); Homo sapiens [Rickert 2008]
- 0.043 mM for acetyl-KHYR-7-amido-4-methylcoumarin (pH 9, 23°C, variant 35 expressed in Sf21 cells, glycosylated); Homo sapiens [Rickert 2008]
- 0.0493 mM for acetyl-KHYR-7-amido-4-methylcoumarin (pH 9, 23°C, variant 1 expressed in mouse cells, glycosylated); Homo sapiens [Rickert 2008]
- 0.0555 mM for acetyl-KDYR-7-amido-4-carbamoylmethylcoumarin (with ZnCL2); Homo sapiens [Shipway 2004]
- 0.0786 mM for acetyl-PRLR-7-amido-4-carbamoylmethylcoumarin (without ZnCL2); Homo sapiens [Shipway 2004]
- 0.141 mM for acetyl-PRLR-7-amido-4-carbamoylmethylcoumarin (with ZnCL2); Homo sapiens [Shipway 2004]
- 0.193 mM for acetyl-KHYR-7-amido-4-carbamoylmethylcoumarin; Homo sapiens [Shipway 2004]
- 0.219 mM for acetyl-KDYR-7-amido-4-carbamoylmethylcoumarin (without ZnCL2); Homo sapiens [Shipway 2004]
- 0.86 mM for acetyl-KDYR-7-amido-4-carbamoylmethylcoumarin; Homo sapiens [Shipway 2004]
- 108 mM for D-Pro-Phe-Arg 7-amido-4-methylcoumarin (D-Pro-Phe-Arg-7-amido-4-methylcoumarin); Homo sapiens [Yu 1994]
- 108 mM for D-Pro-Phe-Arg 7-amido-4-methylcoumarin (pH 9, 25°C); Homo sapiens [Yu 1994]
- 255 mM for D-Val-Leu-Arg-7-amido-4-methylcoumarin (pH 9, 25°C); Homo sapiens [Yu 1994]
- 717 mM for Z-Gly-Pro-Arg-7-amido-4-trifluoromethylcoumarin (pH 9, 25°C); Homo sapiens [Yu 1994]
- 827 mM for D-Phe-Phe-Arg 7-amido-4-methylcoumarin (D-Phe-Phe-Arg-7-amido-4-methylcoumarin); Homo sapiens [Yu 1994]
- 827 mM for D-Phe-Phe-Arg 7-amido-4-methylcoumarin (pH 9, 25°C); Homo sapiens [Yu 1994]

kcat:
- 0.068 s-1 for D-Pro-Phe-Arg-7-amido-4-methylcoumarin (pH 9, 25°C); Homo sapiens [Yu 1994]
- 0.083 s-1 for acetyl-KDYR-7-amido-4-carbamoylmethylcoumarin; Homo sapiens [Shipway 2004]
- 0.105 s-1 for D-Val-Leu-Arg-7-amido-4-methylcoumarin (pH 9, 25°C); Homo sapiens [Yu 1994]
- 0.12 s-1 for acetyl-KHYR-7-amido-4-methylcoumarin (pH 9, 23°C, variant 26 expressed in Escherichia coli, not glycosylated); Homo sapiens [Rickert 2008]
- 0.13 s-1 for acetyl-KHYR-7-amido-4-methylcoumarin (pH 9, 23°C, variant 40 expressed in Sf21 cells, not glycosylated); Homo sapiens [Rickert 2008]
- 0.14 s-1 for acetyl-KHYR-7-amido-4-methylcoumarin (pH 9, 23°C, variant 28 expressed in Escherichia coli, not glycosylated); Homo sapiens [Rickert 2008]
- 0.17 s-1 for acetyl-KHYR-7-amido-4-methylcoumarin (pH 9, 23°C, variant 35 expressed in Sf21 cells, glycosylated); Homo sapiens [Rickert 2008]
- 0.23 s-1 for acetyl-KHYR-7-amido-4-methylcoumarin (pH 9, 23°C, variant 801 expressed in Sf21 cells, glycosylated); Homo sapiens [Rickert 2008]
- 0.27 s-1 for acetyl-KHYR-7-amido-4-methylcoumarin (pH 9, 23°C, variant 1 expressed in mouse cells, glycosylated); Homo sapiens [Rickert 2008]
- 0.287 s-1 for Z-Gly-Pro-Arg-7-amido-4-trifluoromethylcoumarin (pH 9, 25°C); Homo sapiens [Yu 1994]
- 0.29 s-1 for D-Phe-Phe-Arg-7-amido-4-methylcoumarin (pH 9, 25°C); Homo sapiens [Yu 1994]
- 0.381 s-1 for acetyl-PRLR-7-amido-4-carbamoylmethylcoumarin (with ZnCL2); Homo sapiens [Shipway 2004]
- 0.601 s-1 for acetyl-PRLR-7-amido-4-carbamoylmethylcoumarin (without ZnCL2); Homo sapiens [Shipway 2004]
- 1.97 s-1 for acetyl-KHYR-7-amido-4-carbamoylmethylcoumarin; Homo sapiens [Shipway 2004]
- 2.38 s-1 for acetyl-KDYR-7-amido-4-carbamoylmethylcoumarin (without ZnCL2); Homo sapiens [Shipway 2004]
- 6.08 s-1 for acetyl-PRLR-7-amido-4-carbamoylmethylcoumarin (without ZnCL2); Homo sapiens [Shipway 2004]
- 6.53 s-1 for acetyl-KDYR-7-amido-4-carbamoylmethylcoumarin (with ZnCL2); Homo sapiens [Shipway 2004]

Function:
- spatial and temporal co-expression of matriptase and prostasin; Mus musculus [Miller 2013]
- malfunction (liver-specific PRSS8 enzyme knockout mice develop insulin resistance associated with the increase in hepatic Toll-like receptor 4, the knockout mice show an excessive response to lipopolysacchrides. Restoration of enzyme expression in livers of high-fat diet, knockout, and db/db mice decreases the TLR4 level and ameliorates insulin resistance, phenotypes, overview); Mus musculus [Uchimura 2014]
- malfunction (loss of prostasin expression in the transitional cell carcinoma cell lines is correlated with loss of or reduced E-cadherin expression, loss of epithelial morphology, and promoter DNA hypermethylation and may have functional implications in tumor invasion and resistance to chemotherapy); Homo sapiens [Chen 2009a]
- malfunction (matriptase and prostasin null mice have identical phenotypes. mice deficient for matriptase phenocopy mice deficient for epidermal prostasin and show impaired corneocyte differentiation, imparied lipid matrix formation, loss of profilaggrin processing and loss of tight junction formation and function. Together, these defects lead to a compromised epidermal barrier and result in fatal dehydration during the neonatal period. The proteolytic processing of prostasin as well as profilaggrin is greatly reduced in matriptase hypomorphic mice); Mus musculus [Miller 2013]
- malfunction (prostasin null mice lack barrier formation and display fatal postnatal dehydration. But mice homozygous for a point mutation in the Prss8 gene, which causes the substitution of the active site serine within the catalytic histidine-aspartate-serine triad with alanine and renders prostasin catalytically inactive, develop barrier function and are healthy when followed for up to 20 weeks. Phenotypes, overview); Mus musculus [Peters 2014]
- malfunction (prostasin silencing in BPH-1 cells is associated with up-regulation of iNOS, ICAM-1, interleukin-6, and interleukin-8, and down-regulation of cyclin D1, as well as reduced proliferation and invasion); Homo sapiens [Chen 2009b]
- metabolism (high-fat diet triggers the suppression of the enzyme expression by inducing endoplasmic reticulum stress and increases the Toll-like receptor 4 level in the liver. Serum enzyme levels are correlated to body mass index and homoeostasis model assessment-insulin resistance); Homo sapiens, Mus musculus [Uchimura 2014]
- metabolism (matriptase and not prostasin is the primary effector protease of tight junction assembly in simple columnar epithelia); Homo sapiens [Buzza 2013]
- physiological function (Prostasin catalyzed activation of ENaC induces an open channel conformation associated with sodium influx that results in membrane depolarization. Prostasin together with matriptase comprise a single common proteolytic pathway,that is required for barrier formation. Prostasin is activated through proteolytic cleavage by matriptase, but prostasin is also required for matriptase activation in intestinal epithelial cells to regulate closure of the paracellular pathway); Homo sapiens [Buzza 2013]
- physiological function (prostasin inhibits cell invasion in human choriocarcinomal JEG-3 cells. Prostasin participates in the proteolytic activation of epithelial sodium channel as well as cleavage of epidermal growth factor receptor extracellular domain in human epithelial cells. Prostasin functions as an invasion suppressor in human trophoblast, participating in the invasion-restrictive regulation of trophoblasts to avoid their over-penetration into the uterine wall); Homo sapiens [Ma 2009]
- physiological function (prostasin interacts with the epithelial Na+ channel, the catalytically inactive prostasin facilitates the cleavage of the gamma-subunit by an endogenous protease in Xenopus oocytes, cleavage of the gamma-subunit by furin at the consensus site gammaRKRR143 and subsequent cleavage by a second protease at a distal site strongly activate the channel); Xenopus laevis [Carattino 2014]
- physiological function (prostasin is also a regulator of the epidermal sodium channel like matriptase); Homo sapiens [Bergum 2012]
- physiological function (prostasin is essential for terminal epithelial differentiation, prostasin is involved in the extracellular proteolytic modulation of the epidermal growth factor receptor and is an invasion suppressor); Homo sapiens [Chen 2009a]
- physiological function (prostasin regulates human placental trophoblast cell proliferation via modulating the epidermal growth factor receptor-mitogen-activated protein kinase signaling pathway); Homo sapiens [Fu 2010]
- physiological function (prostasin regulates iNOS and cyclin D1 expression by modulating protease-activated receptor-2 signaling in prostate epithelial cells. Prostasin plays a negative regulatory role on protease-activated receptor-2-mediated signaling in prostate epithelial cell); Homo sapiens [Chen 2009b]
- physiological function (prostasin supports epidermal development and postnatal homeostasis independent of its enzymatic activity); Mus musculus [Peters 2014]
- physiological function (the enzyme has the ability to activate epithelial sodium channels and effect the sodium current across the plasma membrane in vitro. In the epidermis, the glycosylphosphatidylinositol anchored membrane serine protease prostasin is activated by matriptase to initiate a proteolytic cascade that is required for the development of the stratum corneum barrier function. Proteolytic activity of the matriptase-prostasin cascade is regulated in the epidermis via inhibition by the Kunitz-type serine protease inhibitor hepatocyte growth factor activator inhibitor-1); Mus musculus [Miller 2013]
- physiological function (the serine protease prostasin regulates hepatic insulin sensitivity by modulating Toll-like receptor 4-mediated signalling, the enzyme decreases TLR4 levels by the proteolytic shedding); Homo sapiens, Mus musculus [Uchimura 2014]

Expression:
- down-regulated (high-fat diet triggers the suppression of the enzyme expression by inducing endoplasmic reticulum stress); Homo sapiens, Mus musculus [Uchimura 2014]
- down-regulated (prostasin is down-regulated in human prostate, breast, and gastric cancers and invasive cancer cell lines); Homo sapiens [Chen 2009a]
- up-regulated (prostasin expression increases during human Caco-2 cell differentiation and barrier formation); Homo sapiens [Buzza 2013]
- up-regulated (prostasin is highly overexpressed in ovarian cancer cell lines); Homo sapiens [Costa 2009]
- up-regulated (the mRNA level of prostasin is slightly but significantly decreased in both mild/moderate dysplasia and severe dysplasia and in carcinomas compared to normal tissue from the same individual); Homo sapiens [Selzer-Plon 2009]

Localisation:
- cell surface; Mus musculus [Miller 2013]
- cell surface (prostasin is glycosylphosphatidylinositol-anchored to the cell surface); Mus musculus [Verghese 2006]
- membrane; Homo sapiens, Mus musculus [Chen 2001, Tong 2004, Chen 2004, Chen 2007, Netzel-Arnett 2006, List 2007]
- membrane (a membrane-anchored protein); Mus musculus [Peters 2014]
- membrane (prostasin contains an N-terminal secretion signal that is cleaved during intracellular transport in the endoplasmic reticulum and a GPI-anchor is attached at the C-terminal. Subsequent to surface localization, prostasin is cleaved at a conserved activation site in the pro-domain and remains attached to the serine protease domain via a disulfide bridge); Mus musculus [Miller 2013]
- membrane (prostasin is a GPI-anchored serine protease); Homo sapiens [Bergum 2012]
- nucleus; Homo sapiens [Chen 2001]
- soluble; Homo sapiens [Chen 2001]

Source tissue:
- PrEC cell; Homo sapiens [Chen 2004]
- expression of matriptase and prostasin in breast cancer cell lines, overview. No activity in MDA-MB-231 cells, SUM-159 cells, SUM-1315cells, and BT-549 cells; Homo sapiens [Bergum 2012]
- in nearly all murine epithelial tissues, matriptase is coexpressed with the membrane serine protease prostasin; Mus musculus [Miller 2013]
- natively expressed in JME/CF15 cells, cystic fibrosis airway epithelial cell line, little if any detectable in CHO cells and HEK-293 cells; Homo sapiens [Tong 2004]
- no activity in brain, muscle, testis, ventricle, atrium and aorta; Homo sapiens [Yu 1994]
- prostasin is co-expressed with matriptase and increases during human Caco-2 cell differentiation and barrier formation; Homo sapiens [Buzza 2013]
- prostatin is not expressed in PC-3 cells; Homo sapiens [Chen 2009b]
- prostatin is not expressed in prostate gland; Homo sapiens [Costa 2009]
- 253J-BV cell; Homo sapiens [Chen 2009a]
- 253J-P cell; Homo sapiens [Chen 2009a]
- 293 cell; Homo sapiens [Chen 2001]
- A-549 cell; Homo sapiens [Tong 2004]
- B6Tert-1 cell; Homo sapiens [Fu 2010]
- bladder; Mus musculus [Chen 2006a]
- bladder transitional cell carcinoma cell; Homo sapiens [Chen 2009a]
- BPH-1 cell (a benign prostatic hyperplasia cell line); Homo sapiens [Chen 2009b]
- breast (co-expression of matriptase and its substrate serine protease prostasin); Homo sapiens [Bergum 2012]
- breast cancer cell (strong expression association between matriptase and its substrate prostasin in breast cancer); Homo sapiens [Bergum 2012]
- bronchus; Homo sapiens [Yu 1994, Chao 2004]
- BT-20 cell; Homo sapiens [Bergum 2012]
- BT-474 cell; Homo sapiens [Bergum 2012]
- Caco-2 cell; Homo sapiens [Buzza 2013]
- Calu-3 cell; Homo sapiens [Tong 2004]
- CAOV-3 cell; Homo sapiens [Tamir 2016]
- colon; Homo sapiens [Yu 1994, Chao 2004]
- colorectal cancer cell; Homo sapiens [Selzer-Plon 2009]
- digestive tract (simple, stratified, and pseudo-stratified epithelium of the digestive tract); Mus musculus [List 2007]
- DU-145 cell; Homo sapiens [Chen 2001, Chen 2004]
- endometrium; Macaca mulatta [Lin 2006]
- epidermis; Mus musculus, Homo sapiens [Netzel-Arnett 2006, Miller 2013, Buzza 2013]
- epithelial cell; Mus musculus, Homo sapiens [Chen 2006a, Chao 2004, Peters 2014]
- epithelium; Homo sapiens [Buzza 2013]
- epithelium (in polarized epithelium, matriptase and prostasin co-localize briefly at the basolateral plasma membrane prior to HAI-1-mediated matriptase endocytosis); Mus musculus [Miller 2013]
- epithelium (matriptase and prostasin display a near identical spatial expression pattern in the epithelial compartment of breast cancer tissue); Homo sapiens [Bergum 2012]
- epithelium (prostasin is expressed abundantly in normal epithelia); Homo sapiens [Chen 2009a]
- epithelium (simple, stratified, and pseudo-stratified epithelium of the integumentary system, digestive tract, respiratory tract, and urogenital tract); Mus musculus [List 2007]
- ES-2 cell; Homo sapiens [Tamir 2016]
- HaCaT cell; Homo sapiens [Chen 2010a]
- HAEC cell; Homo sapiens [Myerburg 2008]
- HCC-1937 cell; Homo sapiens [Bergum 2012]
- HCC-1954 cell; Homo sapiens [Bergum 2012]
- HT-1376 cell; Homo sapiens [Chen 2009a]
- integument (simple, stratified, and pseudo-stratified epithelium of the integumentary system); Mus musculus [List 2007]
- intestine; Homo sapiens [Buzza 2013]
- J-82 cell; Homo sapiens [Chen 2009a]
- JEG-3 cell; Homo sapiens [Ma 2009]
- keratinocyte; Homo sapiens [Chen 2010a]
- kidney; Homo sapiens, Mus musculus [Yu 1994, Verghese 2006]
- kidney (in the proximal and distal tubular cells); Homo sapiens [Chao 2004]
- KU-7 cell; Homo sapiens [Chen 2009a]
- liver; Homo sapiens, Mus musculus [Yu 1994, Chao 2004, Uchimura 2014]
- LNCaP cell; Homo sapiens [Chen 2001, Chen 2006a, Chen 2004, Chen 2006c, Chen 2009b]
- lung; Homo sapiens [Yu 1994, Chao 2004]
- lung epithelium; Mus musculus, Homo sapiens [Verghese 2006, Myerburg 2008]
- M-1 cell; Mus musculus [Liu 2002]
- MCF-10A cell; Homo sapiens [Bergum 2012]
- MCF-7 cell; Homo sapiens [Bergum 2012]
- MDA-MB-468 cell; Homo sapiens [Bergum 2012]
- oocyte; Xenopus laevis [Chao 2004, Carattino 2014]
- OV-90 cell; Homo sapiens [Tamir 2016]
- ovarian epithelial cancer cell; Homo sapiens [Costa 2009]
- ovary; Homo sapiens [Tamir 2016]
- ovary cancer cell (enzyme levels significantly higher than those in control cells); Homo sapiens [Chao 2004]
- ovary during menstrual cycle; Macaca mulatta [Zhang 2007]
- PA-1 cell; Homo sapiens [Tamir 2016]
- pancreas; Homo sapiens [Yu 1994, Chao 2004]
- PC-3 cell; Homo sapiens [Chen 2001, Chen 2004]
- placenta; Macaca mulatta, Homo sapiens [Lin 2006, Fu 2010]
- placenta (prostasin is expressed at a relatively high level in human placental trophoblasts in early pregnant weeks); Homo sapiens [Ma 2009]
- prostate cancer cell; Homo sapiens [Chen 2006a]
- prostate cancer cell (downregulation of the enzyme in high-grade prostate cancer as well as in invasive prostate cancer cells); Homo sapiens [Chao 2004]
- prostate cancer cell line; Homo sapiens [Chen 2004]
- prostate epithelium; Homo sapiens [Chen 2006c]
- prostate gland; Mus musculus [Verghese 2006]
- prostate gland (enzyme levels 20fold higher than in other tissues); Homo sapiens [Chao 2004]
- prostate gland (epithelial cell and duct); Homo sapiens [Yu 1994]
- prostate gland epithelium; Homo sapiens [Chen 2009b]
- renal epithelium; Rattus norvegicus [Tuyen 2005]
- respiratory tract (simple, stratified, and pseudo-stratified epithelium of the respiratory tract); Mus musculus [List 2007]
- RT-4 cell; Homo sapiens [Chen 2009a]
- salivary gland; Homo sapiens [Yu 1994]
- salivary gland (in mucous cells); Homo sapiens [Chao 2004]
- semen; Homo sapiens [Tong 2004]
- seminal plasma; Homo sapiens [Yu 1994]
- seminal vesicle fluid; Homo sapiens [Chen 2001]
- seminal vesicle fluid (enzyme levels 20fold higher than in other tissues); Homo sapiens [Chao 2004]
- SK-BR-3 cell; Homo sapiens [Bergum 2012]
- skin; Homo sapiens [Buzza 2013]
- SKOV-3 cell; Homo sapiens [Tamir 2016]
- SUM-102 cell; Homo sapiens [Bergum 2012]
- SUM-149 cell; Homo sapiens [Bergum 2012]
- SUM-185 cell; Homo sapiens [Bergum 2012]
- SUM-190 cell; Homo sapiens [Bergum 2012]
- SUM-225 cell; Homo sapiens [Bergum 2012]
- SUM-229 cell; Homo sapiens [Bergum 2012]
- SUM-44 cell; Homo sapiens [Bergum 2012]
- SUM-52 cell; Homo sapiens [Bergum 2012]
- SW-626 cell; Homo sapiens [Tamir 2016]
- T-24 cell; Homo sapiens [Chen 2009a]
- T-47D cell; Homo sapiens [Bergum 2012]
- TOV-112D cell; Homo sapiens [Tamir 2016]
- trophoblast; Homo sapiens [Fu 2010]
- trophoblast (prostasin is expressed at a relatively high level in human placental trophoblasts in early pregnant weeks); Homo sapiens [Ma 2009]
- UM-UC-10 cell; Homo sapiens [Chen 2009a]
- UM-UC-14 cell; Homo sapiens [Chen 2009a]
- UM-UC-3 cell; Homo sapiens [Chen 2009a]
- UM-UC-5 cell; Homo sapiens [Chen 2009a]
- UM-UC-9 cell; Homo sapiens [Chen 2009a]
- urine; Homo sapiens [Yu 1994, Olivieri 2005]
- urine (of males and females); Homo sapiens [Chao 2004]
- urogenital tract (simple, stratified, and pseudo-stratified epithelium of the urogenital tract); Mus musculus [List 2007]
- urothelium; Mus musculus, Homo sapiens [Chen 2006a, Chen 2009a]
- UROtsa cell; Homo sapiens [Chen 2009a]

Post-translational modification:
- glycoprotein; Homo sapiens [Chen 2001, Myerburg 2008]
- proteolytic modification (matriptase is an effective activator of the prostasin zymogen through direct proteolytic cleavage at its zymogen activation site. Prostasin is required for matriptase activation in intestinal epithelial cells to regulate closure of the paracellular pathway); Homo sapiens [Buzza 2013]
- proteolytic modification (prostasin zymogen is incapable of auto-activation and requires proteolytic processing by a second protease, i.e. matriptase, for conversion into an active protease); Mus musculus [Miller 2013]
- proteolytic modification (the prostasin zymogen is incapable of auto-activation and requires proteolytic processing by matriptase for conversion into an active protease); Homo sapiens [Bergum 2012]

Variants:
- construction of Prss8 knockout mutant mice. A T to G substitution, leading to substitution of the active site serine within the catalytic histidine-aspartate-serine triad with alanine, is introduced into exon 6 by site-directed mutagenesis, the clone is injected into strain C57BL/6J blastocysts; Mus musculus [Peters 2014]
- prostasin gene silencing, drops epithelial Na+ channel currents to 26% of baseline; Homo sapiens [Tong 2004]
- prostasin mutant does not manifest the nitric oxide synthase induction attenuation phenotype; Homo sapiens [Chen 2006a]
- R44A (the mutant cannot be activated by cleavage through hepsin or matriptase); Homo sapiens [Chen 2010b]
- S238A (inactive); Mus musculus [Verghese 2006]
- S313N/S314L (lacks the preferred GPI attachment sites and shows decreased activity); Mus musculus [Verghese 2006]
- S313N/S314L/R322A (mutant alters both the preferred GPI attachment sites and the potential COOH-terminal tryptic cleavage site, activity is not different from wild type prostasin); Mus musculus [Verghese 2006]

Subunits:
- from the N-terminus, prostasin comprises a pro-domain and a serine protease domain with trypsin-like activity, prostasin contains an N-terminal secretion signal that is cleaved during intracellular transport in the endoplasmic reticulum and a GPI-anchor is attached at the C-terminal; Mus musculus [Miller 2013]
- x * 40000, SDS-PAGE; Homo sapiens [Bergum 2012, Buzza 2013]
- monomer (1 * 27879, refolded and purified prostasin variant 26, calculated from sequence); Homo sapiens [Rickert 2008]
- monomer (1 * 28351, refolded and purified prostasin variant 28, calculated from sequence); Homo sapiens [Rickert 2008]

Molecular weight:
- 24000 Da (purified refolded prostasin, gel filtration); Homo sapiens [Rickert 2008]
- 27879 Da (1 * 27879, refolded and purified prostasin variant 26, calculated from sequence); Homo sapiens [Rickert 2008]
- 28351 Da (1 * 28351, refolded and purified prostasin variant 28, calculated from sequence); Homo sapiens [Rickert 2008]
- 35000 Da (SDS-PAGE); Homo sapiens [Chen 2010a]
- 37000 Da (SDS-PAGE, mature active enzyme); Mus musculus [Netzel-Arnett 2006]
- 39000 Da (SDS-PAGE, immature enzyme); Mus musculus [Netzel-Arnett 2006]
- 40000 Da; Homo sapiens [Chao 2004]
- 40000 Da (SDS-PAGE); Homo sapiens [Yu 1994, Chen 2001, Chen 2007, Chen 2009a, Fu 2010, Chen 2010b, Chen 2009b]
- 40000 Da (SDS-PAGE, glycosylated enzyme); Homo sapiens [Shipway 2004]
- 40000 Da (immunoblotting); Homo sapiens [Tong 2004]
- 40000 Da (x * 40000, SDS-PAGE); Homo sapiens [Bergum 2012, Buzza 2013]

pH optimum:
- 9; Homo sapiens [Yu 1994, Shipway 2004, Chao 2004]

pH range:
- 8.5-9.5 (50% activity at pH 8.5 and pH 9.5); Homo sapiens [Yu 1994]

pI:
- 4.5 (isoelectric focusing, pH gradient 3.5-10); Homo sapiens [Yu 1994]

Crystal structure:
- hanging drop vapor diffusion method. Active prostasin is crystallized, and the structure is determined to 1.45 A resolution. These apoprotein crystals are soaked with nafamostat, allowing the structure of the inhibited acyl-enzyme intermediate structure to be determined to 2.0 A resolution; Homo sapiens [Rickert 2008]
- structure of the extracellular portion of the membrane associated serine protease solved to high resolution in complex with a nonselective d-FFR chloromethyl ketone inhibitor, in an apo form, in a form where the apo crystal is soaked with the covalent inhibitor camostat and in complex with the protein inhibitor aprotinin. It is also crystallized in the presence of the divalent cation Ca2+; Homo sapiens [Spraggon 2009]
- X-ray crystal structures of prostasin with small molecule inhibitors; Homo sapiens [Tully 2008]

References:
[Liu 2002] Liu, L.; Hering-Smith, K.S.; Schiro, F.R.; Hamm, L.L. Serine protease activity in M-1 cortical collecting duct cells (2002), Hypertension, 39, 860-864.
[Yu 1994] Yu, J.X.; Chao, L.; Chao, J. Prostasin is a novel human serine proteinase from seminal fluid. Purification, tissue distribution, and localization in prostate gland (1994), J. Biol. Chem., 269, 18843-18848.
[Chen 2001] Chen, L.M.; Skinner, M.L.; Kauffman, S.W.; Chao, J.; Chao, L.; Thaler, C.D.; Chai, K.X. Prostasin is a glycosylphosphatidylinositol-anchored active serine protease (2001), J. Biol. Chem., 276, 21434-21442.
[Tong 2004] Tong, Z.; Illek, B.; Bhagwandin, V.J.; Verghese, G.M.; Caughey, G.H. Prostasin, a membrane-anchored serine peptidase, regulates sodium currents in JME/CF15 cells, a cystic fibrosis airway epithelial cell line (2004), Am. J. Physiol. Lung Cell Mol. Physiol., 287, L928-L935.
[Chen 2006a] Chen, L.M.; Wang, C.; Chen, M.; Marcello, M.R.; Chao, J.; Chao, L.; Chai, K.X. Prostasin attenuates inducible nitric oxide synthase expression in lipopolysaccharide-induced urinary bladder inflammation (2006), Am. J. Physiol. Renal Physiol., 291, F567-F577.
[Shipway 2004] Shipway, A.; Danahay, H.; Williams, J.A.; Tully, D.C.; Backes, B.J.; Harris, J.L. Biochemical characterization of prostasin, a channel activating protease (2004), Biochem. Biophys. Res. Commun., 324, 953-963.
[Chao 2004] Chao, J. Prostasin (2004), Handbook of Proteolytic Enzymes (Barrett, A. J. , Rawlings, N. D. , Woessner, J. F. , Eds. ) Academic Press, 2, 1708-1709.
[Olivieri 2005] Olivieri, O.; Castagna, A.; Guarini, P.; Chiecchi, L.; Sabaini, G.; Pizzolo, F.; Corrocher, R.; Righetti, P.G. Urinary prostasin: a candidate marker of epithelial sodium channel activation in humans (2005), Hypertension, 46, 683-688.
[Tuyen 2005] Tuyen, d.o.G.; Kitamura, K.; Adachi, M.; Miyoshi, T.; Wakida, N.; Nagano, J.; Nonoguchi, H.; Tomita, K. Inhibition of prostasin expression by TGF-beta1 in renal epithelial cells (2005), Kidney Int., 67, 193-200.
[Chen 2004] Chen, L.M.; Zhang, X.; Chai, K.X. Regulation of prostasin expression and function in the prostate (2004), Prostate, 59, 1-12.
[Verghese 2006] Verghese, G.M.; Gutknecht, M.F.; Caughey, G.H. Prostasin regulates epithelial monolayer function: cell-specific Gpld1-mediated secretion and functional role for GPI anchor (2006), Am. J. Physiol., 291, C1258-C1270.
[Myerburg 2008] Myerburg, M.M.; McKenna, E.E.; Luke, C.J.; Frizzell, R.A.; Kleyman, T.R.; Pilewski, J.M. Prostasin expression is regulated by airway surface liquid volume and is increased in cystic fibrosis (2008), Am. J. Physiol. Lung Cell Mol. Physiol., 294, L932-L941.
[Chen 2007] Chen, M.; Fu, Y.; Lin, C.; Chen, L.; Chai, K.X. Prostasin induces protease-dependent and independent molecular changes in the human prostate carcinoma cell line PC-3 (2007), Biochim. Biophys. Acta, 1773, 1133-1140.
[Netzel-Arnett 2006] Netzel-Arnett, S.; Currie, B.M.; Szabo, R.; Lin, C.Y.; Chen, L.M.; Chai, K.X.; Antalis, T.M.; Bugge, T.H.; List, K. Evidence for a matriptase-prostasin proteolytic cascade regulating terminal epidermal differentiation (2006), J. Biol. Chem., 281, 32941-32945.
[List 2007] List, K.; Hobson, J.P.; Molinolo, A.; Bugge, T.H. Co-localization of the channel activating protease prostasin/(CAP1/PRSS8) with its candidate activator, matriptase (2007), J. Cell. Physiol., 213, 237-245.
[Lin 2006] Lin, H.Y.; Zhang, H.; Yang, Q.; Wang, H.X.; Wang, H.M.; Chai, K.X.; Chen, L.M.; Zhu, C. Expression of prostasin and protease nexin-1 in rhesus monkey (Macaca mulatta) endometrium and placenta during early pregnancy (2006), J. Histochem. Cytochem., 54, 1139-1147.
[Zhang 2007] Zhang, H.; Lin, H.Y.; Yang, Q.; Wang, H.X.; Chai, K.X.; Chen, L.M.; Zhu, C. Expression of prostasin serine protease and protease nexin-1 (PN-1) in rhesus monkey ovary during menstrual cycle and early pregnancy (2007), J. Histochem. Cytochem., 55, 1237-1244.
[Chen 2006c] Chen, M.; Chen, L.; Chai, K.X. Androgen regulation of prostasin gene expression is mediated by sterol-regulatory element-binding proteins and SLUG (2006), Prostate, 66, 911-920.
[Tully 2008] Tully, D.C.; Vidal, A.; Chatterjee, A.K.; Williams, J.A.; Roberts, M.J.; Petrassi, H.M.; Spraggon, G.; Bursulaya, B.; Pacoma, R.; Shipway, A.; Schumacher, A.M.; Danahay, H.; Harris, J.L. Discovery of inhibitors of the channel-activating protease prostasin (CAP1/PRSS8) utilizing structure-based design (2008), Bioorg. Med. Chem. Lett., 18, 5895-5899.
[Rickert 2008] Rickert, K.W.; Kelley, P.; Byrne, N.J.; Diehl, R.E.; Hall, D.L.; Montalvo, A.M.; Reid, J.C.; Shipman, J.M.; Thomas, B.W.; Munshi, S.K.; Darke, P.L.; Su, H.P. Structure of human prostasin, a target for the regulation of hypertension (2008), J. Biol. Chem., 283, 34864-34872.
[Spraggon 2009] Spraggon, G.; Hornsby, M.; Shipway, A.; Tully, D.C.; Bursulaya, B.; Danahay, H.; Harris, J.L.; Lesley, S.A. Active site conformational changes of prostasin provide a new mechanism of protease regulation by divalent cations (2009), Protein Sci., 18, 1081-1094.
[Selzer-Plon 2009] Selzer-Plon, J.; Bornholdt, J.; Friis, S.; Bisgaard, H.C.; Lothe, I.M.; Tveit, K.M.; Kure, E.H.; Vogel, U.; Vogel, L.K. Expression of prostasin and its inhibitors during colorectal cancer carcinogenesis (2009), BMC Cancer, 9, 201.
[Chen 2009a] Chen, L.; Verity, N.; Chai, K. Loss of prostasin (PRSS8) in human bladder transitional cell carcinoma cell lines is associated with epithelial-mesenchymal transition (EMT) (2009), BMC Cancer, 9, 377.
[Costa 2009] Costa, F.P.; Batista, E.L.; Zelmanowicz, A.; Svedman, C.; Devenz, G.; Alves, S.; Silva, A.S.; Garicochea, B. Prostasin, a potential tumor marker in ovarian cancer--a pilot study (2009), Clinics (Sao Paulo), 64, 641-644.
[Ma 2009] Ma, X.J.; Fu, Y.Y.; Li, Y.X.; Chen, L.M.; Chai, K.; Wang, Y.L. Prostasin inhibits cell invasion in human choriocarcinomal JEG-3 cells (2009), Histochem. Cell Biol., 132, 639-646.
[Fu 2010] Fu, Y.Y.; Gao, W.L.; Chen, M.; Chai, K.X.; Wang, Y.L.; Chen, L.M. Prostasin regulates human placental trophoblast cell proliferation via the epidermal growth factor receptor signaling pathway (2010), Hum. Reprod., 25, 623-632.
[Chen 2010a] Chen, Y.W.; Wang, J.K.; Chou, F.P.; Chen, C.Y.; Rorke, E.A.; Chen, L.M.; Chai, K.X.; Eckert, R.L.; Johnson, M.D.; Lin, C.Y. Regulation of the matriptase-prostasin cell surface proteolytic cascade by hepatocyte growth factor activator inhibitor-1 (HAI-1) during epidermal differentiation (2010), J. Biol. Chem., 285, 31755-31762.
[Chen 2010b] Chen, M.; Chen, L.M.; Lin, C.Y.; Chai, K.X. Hepsin activates prostasin and cleaves the extracellular domain of the epidermal growth factor receptor (2010), Mol. Cell. Biochem., 337, 259-266.
[Chen 2009b] Chen, L.M.; Hatfield, M.L.; Fu, Y.Y.; Chai, K.X. Prostasin regulates iNOS and cyclin D1 expression by modulating protease-activated receptor-2 signaling in prostate epithelial cells (2009), Prostate, 69, 1790-1801.
[Bergum 2012] Bergum, C.; Zoratti, G.; Boerner, J.; List, K. Strong expression association between matriptase and its substrate prostasin in breast cancer (2012), J. Cell. Physiol., 227, 1604-1609.
[Carattino 2014] Carattino, M.D.; Mueller, G.M.; Palmer, L.G.; Frindt, G.; Rued, A.C.; Hughey, R.P.; Kleyman, T.R. Prostasin interacts with the epithelial Na+ channel and facilitates cleavage of the gamma-subunit by a second protease (2014), Am. J. Physiol. Renal Physiol., 307, F1080-F1087.
[Miller 2013] Miller, G.S.; List, K. The matriptase-prostasin proteolytic cascade in epithelial development and pathology (2013), Cell Tissue Res., 351, 245-253.
[Buzza 2013] Buzza, M.S.; Martin, E.W.; Driesbaugh, K.H.; Desilets, A.; Leduc, R.; Antalis, T.M. Prostasin is required for matriptase activation in intestinal epithelial cells to regulate closure of the paracellular pathway (2013), J. Biol. Chem., 288, 10328-10337.
[Peters 2014] Peters, D.E.; Szabo, R.; Friis, S.; Shylo, N.A.; Uzzun Sales, K.; Holmbeck, K.; Bugge, T.H. The membrane-anchored serine protease prostasin (CAP1/PRSS8) supports epidermal development and postnatal homeostasis independent of its enzymatic activity (2014), J. Biol. Chem., 289, 14740-14749.
[Uchimura 2014] Uchimura, K.; Hayata, M.; Mizumoto, T.; Miyasato, Y.; Kakizoe, Y.; Morinaga, J.; Onoue, T.; Yamazoe, R.; Ueda, M.; Adachi, M.; Miyoshi, T.; Shiraishi, N.; Ogawa, W.; Fukuda, K.; Kondo, T.; Matsumura, T.; Araki, E.; Tomita, K.; Kitamura, K. The serine protease prostasin regulates hepatic insulin sensitivity by modulating TLR4 signalling (2014), Nat. Commun., 5, 3428.
[Tamir 2016] Tamir, A.; Gangadharan, A.; Balwani, S.; Tanaka, T.; Patel, U.; Hassan, A.; Benke, S.; Agas, A.; DAgostino, J.; Shin, D.; Yoon, S.; Goy, A.; Pecora, A.; Suh, K. The serine protease prostasin (PRSS8) is a potential biomarker for early detection of ovarian cancer (2016), J. Ovarian Res., 9, 20 .